A compound

Properties
* Formula: C18H29N3O15P2
* Exact mass: 589.1074
* Mol weight: 589.38

Reactions
* Acetyl-CoA + dTDP-3-amino-3,6-dideoxy-D-glucose <=> CoA + this compound (R12549, EC 2.3.1.-)

Pathways
* O-Antigen nucleotide sugar biosynthesis (map00541)
* Metabolic pathways (map01100)
* Biosynthesis of nucleotide sugars (map01250)

Modules
* dTDP-Qui3NAc biosynthesis, Glc-1P => dTDP-Qui3NAc (M01024)

Classification
* Nucleotide sugars [br08020.html] > Monosaccharides vs nucleotides

The compound described above: dTDP-3-acetamido-3,6-dideoxy-alpha-D-glucose
KEGG compound C22257
Also called: dTDP-D-Qui3NAc

Cross-references
* PubChem: 405226437
* PDB-CCD: 87N[PDBj]
